MNXR154167: Acyl-ACP: diacylglycerol acyltransferase (16:1(9Z)/16:0/16:0)

Reaction: 1,2-Diacyl-sn-glycerol(16:1(9Z)/16:0) + palmitoyl-[acyl-carrier protein] = Triacylglycerol (16:1(9Z)/16:0/16:0) + acyl carrier protein
Not balanced or not checked.
Compounds:
- 1,2-Diacyl-sn-glycerol(16:1(9Z)/16:0) (MNXM1091520; biggM:12dgr1619Z160)
- palmitoyl-[acyl-carrier protein] (MNXM728536; chebi:5697), C16H31OS*, charge 0, SMILES [*]SC(=O)CCCCCCCCCCCCCCC
- Triacylglycerol (16:1(9Z)/16:0/16:0) (MNXM1094190; biggM:tag1619Z160160)
- acyl carrier protein (named as in the source reaction)

The same reaction in each source database:
- BiGG AACPDAGAT_HDE_PALM_PALM_h (Acyl-ACP: diacylglycerol acyltransferase (16:1(9Z)/16:0/16:0)): Acyl carrier protein + Triacylglycerol (16:1(9Z)/16:0/16:0) = Palmitoyl-ACP (n-C16:0ACP) + 1,2-Diacyl-sn-glycerol(16:1(9Z)/16:0)
